RHEA:17401: 4-oxalmesaconate hydratase

Enzyme classification: EC 4.2.1.83, 4-oxalmesaconate hydratase
Equation: 2-hydroxy-4-oxobutane-1,2,4-tricarboxylate = 4-carboxy-2-hydroxy-cis,cis-muconate + H2O
Left side:
- 2-hydroxy-4-oxobutane-1,2,4-tricarboxylate: CHEBI:58075; formula C7H5O8, charge -3; SMILES O=C([O-])CC(O)(CC(=O)C(=O)[O-])C(=O)[O-]
Right side:
- 4-carboxy-2-hydroxy-cis,cis-muconate [4-carboxy-2-hydroxy-cis,cis-muconate(3−)]: CHEBI:58142; formula C7H3O7, charge -3; SMILES O=C([O-])/C=C(\C=C(\O)C(=O)[O-])C(=O)[O-]
- H2O [water]: CHEBI:15377; formula H2O, charge 0; SMILES O
Reaction SMILES (left to right): O=C([O-])CC(O)(CC(=O)C(=O)[O-])C(=O)[O-]>>O=C([O-])/C=C(\C=C(\O)C(=O)[O-])C(=O)[O-].[H]O[H]
Status: approved, chemically balanced.
Gene Ontology function: GO:0047584 4-oxalmesaconate hydratase activity
Cross-references: KEGG R03546; MetaCyc RXN-2463

Enzymes curated in Swiss-Prot (1 proteins, 1 organisms):
- Pseudomonas putida (strain ATCC 47054 / DSM 6125 / CFBP 8728 / NCIMB 11950 / KT2440): galB, 4-oxalmesaconate hydratase (Q88JX8; experimental; PMID:21219457)

Literature: PMID:21219457, PMID:6841354, PMID:11092855, PMID:3985968
